Glycolysis in Bacteroides thetaiotaomicron (strain ATCC 29148 / DSM 2079 / JCM 5827 / CCUG 10774 / NCTC 10582 / VPI-5482 / E50)

Class: Carbohydrate degradation

Sub-pathway: D-glyceraldehyde 3-phosphate and glycerone phosphate from D-glucose
Step 2 of 4: Glucose-6-phosphate isomerase, gene pgi (BT_2124), UniProt Q8A5W2, EC 5.3.1.9
  alpha-D-glucose 6-phosphate = beta-D-fructose 6-phosphate [RHEA:11816]
  Location: Cytoplasm
  Function: Catalyzes the reversible isomerization of glucose-6-phosphate to fructose-6-phosphate.
  Evidence for the pathway: by sequence model
Step 3 of 4: ATP-dependent 6-phosphofructokinase 1, gene pfkA1 (BT_1102), UniProt Q8A8R5, EC 2.7.1.11
  beta-D-fructose 6-phosphate + ATP = beta-D-fructose 1,6-bisphosphate + ADP + H(+) [RHEA:16109]
  Cofactors: Mg(2+)
  Regulation: Allosterically activated by ADP and other diphosphonucleosides, and allosterically inhibited by phosphoenolpyruvate.
  Location: Cytoplasm
  Evidence for the pathway: by sequence model
Step 3 of 4: ATP-dependent 6-phosphofructokinase 2, gene pfkA2 (BT_2062), UniProt Q8A624, EC 2.7.1.11
  beta-D-fructose 6-phosphate + ATP = beta-D-fructose 1,6-bisphosphate + ADP + H(+) [RHEA:16109]
  Cofactors: Mg(2+)
  Regulation: Allosterically activated by ADP and other diphosphonucleosides, and allosterically inhibited by phosphoenolpyruvate.
  Location: Cytoplasm
  Evidence for the pathway: by sequence model
Step 3 of 4: ATP-dependent 6-phosphofructokinase 3, gene pfkA3 (BT_3356), UniProt Q8A2E9, EC 2.7.1.11
  beta-D-fructose 6-phosphate + ATP = beta-D-fructose 1,6-bisphosphate + ADP + H(+) [RHEA:16109]
  Cofactors: Mg(2+)
  Location: Cytoplasm
  Function: Catalyzes the phosphorylation of D-fructose 6-phosphate to fructose 1,6-bisphosphate by ATP, the first committing step of glycolysis.
  Evidence for the pathway: by sequence model

Sub-pathway: D-glyceraldehyde 3-phosphate from glycerone phosphate
Step 1 of 1: Triosephosphate isomerase, gene tpiA (BT_3929), UniProt Q8A0U2, EC 5.3.1.1
  D-glyceraldehyde 3-phosphate = dihydroxyacetone phosphate [RHEA:18585]
  Location: Cytoplasm
  Evidence for the pathway: by sequence model

Sub-pathway: pyruvate from D-glyceraldehyde 3-phosphate
Step 2 of 5: Phosphoglycerate kinase, gene pgk (BT_1672), UniProt Q8A753, EC 2.7.2.3
  (2R)-3-phosphoglycerate + ATP = (2R)-3-phospho-glyceroyl phosphate + ADP [RHEA:14801]
  Location: Cytoplasm
  Evidence for the pathway: by sequence model
Step 3 of 5: 2,3-bisphosphoglycerate-dependent phosphoglycerate mutase 1, gene gpmA1 (BT_1105), UniProt Q8A8R2, EC 5.4.2.11
  (2R)-2-phosphoglycerate = (2R)-3-phosphoglycerate [RHEA:15901]
  Function: Catalyzes the interconversion of 2-phosphoglycerate and 3-phosphoglycerate.
  Evidence for the pathway: by sequence model
Step 3 of 5: 2,3-bisphosphoglycerate-dependent phosphoglycerate mutase 2, gene gpmA2 (BT_1660), UniProt Q8A765, EC 5.4.2.11
  (2R)-2-phosphoglycerate = (2R)-3-phosphoglycerate [RHEA:15901]
  Function: Catalyzes the interconversion of 2-phosphoglycerate and 3-phosphoglycerate.
  Evidence for the pathway: by sequence model
Step 3 of 5: 2,3-bisphosphoglycerate-independent phosphoglycerate mutase, gene gpmI (BT_3419), UniProt Q8A287, EC 5.4.2.12
  (2R)-2-phosphoglycerate = (2R)-3-phosphoglycerate [RHEA:15901]
  Cofactors: Mn(2+)
  Evidence for the pathway: by sequence model
Step 4 of 5: Enolase, gene eno (BT_4572), UniProt Q89Z05, EC 4.2.1.11
  (2R)-2-phosphoglycerate = phosphoenolpyruvate + H2O [RHEA:10164]
  Cofactors: Mg(2+)
  Location: Cytoplasm. Secreted. Cell surface
  Function: Catalyzes the reversible conversion of 2-phosphoglycerate (2-PG) into phosphoenolpyruvate (PEP). It is essential for the degradation of carbohydrates via glycolysis.
  Evidence for the pathway: by sequence model
